PSMB7 (Homo sapiens): relations recorded in Comparative Toxicogenomics Database
Gene-to-gene relations here were derived automatically, often by joining two papers through a shared chemical. They need not mean that one gene acts on the other.

PSMB7 has its expression controlled by EGF; NOG [PMID 27188386].
PSMB7 has its state changed by ABCB1 [PMID 25728017, 28903495]; ALAD [PMID 16341691, 19515364, 20510440, 28903495, 30025905, 30081045]; ALDH2 [PMID 28212632, 28903495]; BACH1 [PMID 28903495, 36096218]; GCLM [PMID 25728017, 28903495]; GSTT1 [PMID 25728017, 28903495]; HECTD4 [PMID 28212632, 28903495]; MT2A [PMID 22005883, 28903495]; MYL2 [PMID 28212632, 28903495]; SLC11A2 [PMID 25483413, 28903495]; SLC4A7 [PMID 17687451, 28903495]; STIM1 [PMID 24953315, 28903495]; TRPC1 [PMID 24953315, 28903495]; VDR [PMID 19515364, 20692022, 23433214, 28903495].
PSMB7 is affected by 4,4'-sulfonyldiphenol [PMID 34186270]; Bisphenol B [PMID 34186270]; N-benzyloxycarbonyl-L-leucyl-L-leucyl-L-leucinal [PMID 31806706]; Salinomycin [PMID 19682730]; aflatoxin B1 [PMID 27153756]; aristolochic acid A [PMID 33212167]; benzatropine [PMID 34122009]; benzo[a]pyrene [PMID 30157460]; bisphenol A [PMID 29275510, 34186270]; bisphenol F [PMID 34186270]; chloropicrin [PMID 26352163]; clozapine [PMID 34122009]; copper(II) chloride [PMID 17211630]; copper(II) sulfate [PMID 19020976, 19549813]; cyclosporin A [PMID 20106945, 25047351, 27989131]; dicrotophos [PMID 28302478]; disodium selenite [PMID 18175754]; dorsomorphin [PMID 27188386]; doxorubicin [PMID 17346995, 29803840]; heparin [PMID 26476401]; ivermectin [PMID 32959892]; lead(0) [PMID 28903495]; paracetamol [PMID 21420995]; sodium arsenite [PMID 33939924]; stattic [PMID 24627483].
PSMB7 is affected by sunitinib [PMID 31533062]; trichostatin A [PMID 24935251]; valproic acid [PMID 23179753, 26272509, 27188386, 29154799].
PSMB7 is in a complex with CAPRIN1.